IGSF1: pathway-derived functional interactions
Reactome functional interaction network. Organism: Homo sapiens.

- IGSF1 is acted on by [expression control] CEBPB, CTCF, E2F6, EP300, GABPA, GATA1, GATA2, JUNB, MAFK, MAX, MYC, REST, SMARCA4, SPI1, USF1, YY1.